USP5
Type: protein
Organism: Homo sapiens
Identifier: P45974
Protein name: Ubiquitin carboxyl-terminal hydrolase 5

Targets:
1. USP5 up-regulates the quantity of UBB by cleavage. PMID 26235645
2. USP5 up-regulates the quantity of UBC by cleavage. PMID 26235645
3. USP5 up-regulates the quantity of Ubiquitin (protein family) by cleavage. PMID 26235645
4. USP5 stabilizes FOXM1 by deubiquitination. PMID 26912724